SMARCA4: pathway-derived functional interactions
Reactome functional interaction network. Organism: Homo sapiens.

SMARCA4 acts on [activation, catalysis] CCND1.
SMARCA4 acts on [activation] CDK4, COPRS.
SMARCA4 acts on [catalysis, expression control] H3C1, H4C1, MYC.
SMARCA4 acts on [catalysis, same complex, shared input] TCF7L1, TCF7L2.
SMARCA4 acts on [catalysis] AXIN1, EN1, EN2, H3-3A, H3C15, MMP7, MYCL, MYCN, PPARD, TBXT.
SMARCA4 acts on [expression control] ABL1, ANXA2, BHLHE40, BRD2, CBX3, CBX5, CCL14, CRKL, DDX5, DNAJB4, EDN1, EGR1, ELF3, ENO1, ETV4, FOS, FZR1, H1-2, H1-4, H2AC11, H2AC12, H2AC14, H2AC20, H2AC21, H2AC4, H2AC6, H2AC7, H2BC11, HEXIM1, HIRA, HLF, HSP90AB1, HSPA1B, HSPA5, ID1, IER2, IGSF1, JUNB, KMT2E, LMNA, MAPK1, MDC1, NFE2, NIBAN2, NPM1, NR0B2, NR4A1, PHF19, PKM, PRAME, PTPN6, QKI, RPL37, RPS9, SETD5, SIK1, TAF12, TFAP2A, THAP7, UBE2L3, ZBTB37, ZNF280A, ZNF595, ZNF718, ZNF823.
SMARCA4 acts on and is inhibited (-) by [activation, inhibition, same complex, shared input] HDAC2.
SMARCA4 is acted on by [expression control] NRF1.
SMARCA4 is functionally linked, without direction, to [same complex, same reaction, shared input] CREBBP, EP300, PRMT5, WDR77.
SMARCA4 is functionally linked, without direction, to [same complex, shared input] ACTL6B, ARID1A, ARID1B, ARID2, BCL9, BICRA, BICRAL, BRD7, BRD9, BRWD1, C19ORF84, CBFB, CHD3, CHD4, CTNNB1, DNMT3A, DNMT3L, DPF1, DPF2, DPF3, EGR2, ESR2, HDAC1, LEF1, MBD3, MITF, MTA1, MTA2, MTA3, PHF10, PIWIL4, PYGO1, PYGO2, RBBP4, RBBP7, RUNX1, SMAD1, SMAD4, SMARCB1, SMARCC1, SMARCC2, SMARCD1, SMARCD2, SMARCD3, SMARCE1, SOX10, SPOCD1, SS18L1, TERT, ZNF14.
SMARCA4 is functionally linked, without direction, to [same complex] ACTB, ACTL6A, BCL11A, BCL11B, BCL7A, BCL7B, BCL7C, PBRM1, SS18.
SMARCA4 is functionally linked, without direction, to [same reaction] ADGRG6, IRF4, KAT2A, POU4F1, TADA2B, TAF9, USF1, ZNF385A.
SMARCA4 is functionally linked, without direction, to [shared input] SMARCA2.
SMARCA4 is inhibited by (-) [inhibition, same complex, shared input] NR3C1.
SMARCA4 is inhibited by (-) [inhibition] TP53.